# Cindunistat
KEGG drug group DG01391

Members:
  D10386  Cindunistat (USAN/INN)
  D10419  Cindunistat hydrochloride maleate (USAN)
